HPSE2: pathway-derived functional interactions
Reactome functional interaction network. Organism: Homo sapiens.

- HPSE2 is functionally linked, without direction, to [same complex, shared input] AGRN, GPC1, GPC2, GPC3, GPC4, GPC5, GPC6, HSPG2, SDC1, SDC2, SDC3, SDC4.